MNXR97411: 1,4-dihydroxy-6-naphthoate synthase

Reaction: D-glyceraldehyde + 1,4-dihydroxy-2-naphthoate = cyclic dehypoxanthinylfutalosinate
Mass and charge balanced.

The same reaction in each source database:
- BiGG DHNAS (1,4-dihydroxy-6-naphthoate synthase): 1,4-Dihydroxy-2-naphthoate + D-Glyceraldehyde = Cyclic de-hypoxanthine futalosine
